Organism: Homo sapiens
EC: 3.6.4.13
Specific function: RNA-dependent ATPase activity. Involved in transcriptional regulation. Transcriptional coactivator for estrogen receptor ESR1. Increases ESR1 AF-1 domain-mediated transactivation. Synergizes with DDX5 and SRA1 RNA to activate MYOD1 transcriptional activity and probably involved in skeletal muscle differentiation. Required for zinc-finger antiviral protein ZC3HAV1-mediated mRNA degradation.

Associated metabolites
Adenosine triphosphate; Water; ADP; Phosphate; Cyclin D1

Gene Ontology
Biological process: positive regulation of intracellular estrogen receptor signaling pathway; regulation of skeletal muscle cell differentiation; RNA processing; positive regulation of transcription from RNA polymerase II promoter; transcription, DNA-dependent
Cellular component: nucleus; nucleolus
Molecular function: ATP binding; RNA binding; estrogen receptor binding; transcription coactivator activity; RNA-dependent ATPase activity; ATP-dependent helicase activity; RNA helicase activity

Protein: Probable ATP-dependent RNA helicase DDX17 (gene DDX17, UniProt Q92841, HMDBP11661, locus 22q13.1); also called DEAD box protein 17, DEAD box protein p72, RNA-dependent helicase p72